FMN(out) + ADP(in) = FMN(in) + ADP(out)
Rhea reaction RHEA:73175

Left side:
- FMN [FMN(3−)] (outside): CHEBI:58210; formula C17H18N4O9P, charge -3; SMILES Cc1cc2nc3c(=O)[n-]c(=O)nc-3n(C[C@H](O)[C@H](O)[C@H](O)COP(=O)([O-])[O-])c2cc1C
- ADP [ADP(3−)] (inside): CHEBI:456216; formula C10H12N5O10P2, charge -3; SMILES Nc1ncnc2c1ncn2[C@@H]1O[C@H](COP(=O)([O-])OP(=O)([O-])[O-])[C@@H](O)[C@H]1O
Right side:
- FMN [FMN(3−)] (inside): CHEBI:58210; formula C17H18N4O9P, charge -3; SMILES Cc1cc2nc3c(=O)[n-]c(=O)nc-3n(C[C@H](O)[C@H](O)[C@H](O)COP(=O)([O-])[O-])c2cc1C
- ADP [ADP(3−)] (outside): CHEBI:456216; formula C10H12N5O10P2, charge -3; SMILES Nc1ncnc2c1ncn2[C@@H]1O[C@H](COP(=O)([O-])OP(=O)([O-])[O-])[C@@H](O)[C@H]1O
Reaction SMILES (left to right): CC1=C(C)C=C2C(=C1)/N=C1/C(=O)[N-]C(=O)N=C1N2C[C@H](O)[C@H](O)[C@H](O)COP(=O)([O-])[O-].NC1=NC=NC2=C1N=CN2[C@@H]1O[C@H](COP(=O)([O-])OP(=O)([O-])[O-])[C@@H](O)[C@H]1O>>CC1=C(C)C=C2C(=C1)/N=C1/C(=O)[N-]C(=O)N=C1N2C[C@H](O)[C@H](O)[C@H](O)COP(=O)([O-])[O-].NC1=NC=NC2=C1N=CN2[C@@H]1O[C@H](COP(=O)([O-])OP(=O)([O-])[O-])[C@@H](O)[C@H]1O
Status: approved, transport across a membrane, chemically balanced.
Comment: According to PMID:22185573, it is not clear if the antiporter activity is affected by the membrane potential or by the proton electrochemical gradient.

Enzymes curated in Swiss-Prot (2 proteins, 2 organisms):
- Homo sapiens (Human): SLC25A17, Peroxisomal membrane protein PMP34 (O43808; experimental; PMID:22185573)
- Mus musculus (Mouse): Slc25a17, Peroxisomal membrane protein PMP34 (O70579; by similarity)

Literature: PMID:22185573
